Organism: Burkholderia pseudomallei (strain 1710b)

Sub-pathway: acetoacetate and fumarate from L-phenylalanine
Step 4 of 6: Homogentisate 1,2-dioxygenase, gene hmgA (BURPS1710b_3228), UniProt Q3JPA3, EC 1.13.11.5
  homogentisate + O2 = 4-maleylacetoacetate + H(+) [RHEA:15449]
  Cofactors: Fe cation
  Evidence for the pathway: by sequence model

Pathway: L-phenylalanine degradation (amino-acid degradation) in Burkholderia pseudomallei (strain 1710b).
